bicarbonate transport system substrate-binding protein
KEGG ortholog K11950
Symbol: cmpA

Pathways:
- ABC transporters (map02010)

Functional classification:
- KEGG Orthology (KO) > Brite Hierarchies > Protein families: signaling and cellular processes > Transporters
- Transporters > ABC transporters, prokaryotic type > Mineral and organic ion transporters > Bicarbonate transporter

Genes in model organisms:
- Synechocystis sp. PCC 6803: cmpA

Cross-references:
- COG: COG0715
- TC: 3.A.1.16.3

References:
- Maeda S et al. Bicarbonate binding activity of the CmpA protein of the cyanobacterium Synechococcus sp. strain PCC 7942 involved in active transport of bicarbonate. J Biol Chem 275:20551-5 (2000) doi:10.1074/jbc.M003034200
- Omata T et al. Identification of an ATP-binding cassette transporter involved in bicarbonate uptake in the cyanobacterium Synechococcus sp. strain PCC 7942. Proc Natl Acad Sci U S A 96:13571-6 (1999) doi:10.1073/pnas.96.23.13571
